# hsa-miR-548at-3p

Organism: Homo sapiens
Source: miRTarBase
Content: experimentally tested microRNA to target interactions; genes are those of the organism named

Weak evidence from HITS-CLIP, PMID 19536157 (5):
IL6R, KLHL30, NCKAP1, PPP1CB, RWDD2A

Weak evidence from HITS-CLIP, PMID 21572407 (3):
CDC6 GK5 PGM3

Weak evidence from HITS-CLIP, PMID 23313552 (3):
- GLRX2 (glutaredoxin 2)
- DYRK2 (dual specificity tyrosine phosphorylation regulated kinase 2)
- SNX2 (sorting nexin 2)

Weak evidence from HITS-CLIP, PMID 23824327 (9):
AAGAB, CTNNA3, FMNL3, MAP3K9, MYOZ3, PTGR3, TASOR, XKR4, ZNF665

Weak evidence from HITS-CLIP, PMID 28735896 (1):
AFF2

Weak evidence from PAR-CLIP, HITS-CLIP, PMID 21572407 (1):
- STRN3 (striatin 3)

Weak evidence from PAR-CLIP, PMID 20371350 (8):
SON SLC24A4 CADM2 MIDN CDKN2AIP PRELID3B RREB1 ANP32E

Weak evidence from PAR-CLIP, PMID 21572407 (13):
ETS2, FEM1A, HNRNPA1, HSBP1, PHLPP2, PLEKHA3, PURB, ROBO1, SPPL3, TAF13, TFAP2C, TNRC6C, ZNF681

Weak evidence from PAR-CLIP, PMID 22012620 (15):
ANGEL2, ARHGAP15, CBX7, EXOC8, HNRNPD, ITPKB, KDR, KLF2, KLHL15, PPIA, SMU1, TBC1D22B, TMX3, TOMM20, ZNF431

Weak evidence from PAR-CLIP, PMID 22100165 (2):
ARL5B, SREK1IP1

Weak evidence from PAR-CLIP, PMID 22291592 (1):
CDK1

Weak evidence from PAR-CLIP, PMID 23446348 (14):
- AJAP1 (adherens junctions associated protein 1)
- CDC5L (cell division cycle 5 like)
- COX6B1 (cytochrome c oxidase subunit 6B1)
- FBXL13 (F-box and leucine rich repeat protein 13)
- ID4 (inhibitor of DNA binding 4)
- KIF23 (kinesin family member 23)
- LRRC55 (leucine rich repeat containing 55)
- MAT2A (methionine adenosyltransferase 2A)
- MIER3 (MIER family member 3)
- PCGF2 (polycomb group ring finger 2)
- PNISR (PNN interacting serine and arginine rich protein)
- RNF11 (ring finger protein 11)
- RPP14 (ribonuclease P/MRP subunit p14)
- SKI (SKI proto-oncogene)

Weak evidence from PAR-CLIP, PMID 23592263 (9):
CITED2 CTTN ZNF385A YPEL2 SFT2D2 FOXK1 CEP120 HMGN2 SLC38A9

Weak evidence from PAR-CLIP, PMID 23708386 (1):
- TRIM24 (tripartite motif containing 24)

Weak evidence from PAR-CLIP, PMID 24398324 (1):
- CHD4 (chromodomain helicase DNA binding protein 4)

Weak evidence from PAR-CLIP, PMID 26701625 (1):
E2F6

Weak evidence from PAR-CLIP, PMID 27292025 (3):
RIPPLY3, SAMD5, OTULIN
